alkylglycerophosphate 2-O-acetyltransferase
EC 2.3.1.105
Class: Transferases > Acyltransferases > Transferring groups other than aminoacyl groups
Systematic name: acetyl-CoA:1-alkyl-sn-glycero-3-phosphate 2-O-acetyltransferase
Also called: alkyllyso-GP:acetyl-CoA acetyltransferase

Reaction:
* acetyl-CoA + 1-alkyl-sn-glycero-3-phosphate = CoA + 1-alkyl-2-acetyl-sn-glycero-3-phosphate

Reactions in KEGG:
* Acetyl-CoA + 1-Alkyl-sn-glycero-3-phosphate <=> CoA + 2-Acetyl-1-alkyl-sn-glycero-3-phosphate (R03455)

Substrates:
* acetyl-CoA; 1-alkyl-sn-glycero-3-phosphate

Products:
* CoA; 1-alkyl-2-acetyl-sn-glycero-3-phosphate

Pathways:
* Ether lipid metabolism (map00565)
* Metabolic pathways (map01100)

Comment:
* Involved in the biosynthesis of thrombocyte activating factor in animal tissues.

History:
* EC 2.3.1.105 created 1989

References:
* Lee TC et al. A new de novo pathway for the formation of 1-alkyl-2-acetyl-sn-glycerols, precursors of platelet activating factor. Biochemical characterization of 1-alkyl-2-lyso-sn-glycero-3-P:acetyl-CoA acetyltransferase in rat spleen. J Biol Chem 261:5373-7 (1986) PMID:3007498
